Biosynthesis of mycophenolic acid in Penicillium brevicompactum

Organism: Penicillium brevicompactum (NCBI taxon 5074)
Biosynthetic class: PKS
Locus: KM595305.1, positions 2369-44516. Evidence linking the locus to the compound: Gene expression correlated with compound production
Annotation: completeness unknown, quality questionable.

Compounds
- mycophenolic acid: class Cyclic polyketide; SMILES CC1=C(C(=C(C2=C1COC2=O)O)C/C=C(\C)/CCC(=O)O)OC; bioactivity: immunosuppressive at 0.01 micromolar, anticancer; structure evidence: Mass spectrometry [doi:10.1128/aem.41.3.729-736.1981]; database ids npatlas:NPA015757

Genes, in cluster order
- AJG44375.1: hypothetical protein
- AJG44376.1: hypothetical protein
- AJG44379.1: MpaA'. predicted role: biosynthetic, additional; domains ubiA
- AJG44380.1: MpaB'
- AJG44381.1: MpaC'. predicted role: biosynthetic; domain order PKS_KS(Iterative-KS) - PKS_AT - PKS_DH - PP-binding
- AJG44382.1: MpaDE'. predicted role: biosynthetic, additional; domains p450
- AJG44383.1: MpaF'
- AJG44384.1: MpaG'. predicted role: biosynthetic, additional
- AJG44385.1: MpaH'
- AJG44377.1: hypothetical protein
- AJG44378.1: DAHP synthase-like protein

References: PMID 25630520, doi:10.1002/cbic.201402600, doi:10.1128/aem.41.3.729-736.1981, doi:10.1016/bs.acc.2016.04.001, doi:10.1016/j.ejphar.2020.173580